a 5'-end ribonucleotide-RNA (cpd42801) in ModelSEED biochemistry

Consumed in:
- H2O + ATP + NTP + a 5'-end ribonucleotide-RNA <=> 2 PPi + AMP + H+ + a 5'-end phospho-ribonucleoside-ribonucleotide-RNA (rxn54304)
- ATP + H+ + a 5'-end ribonucleotide-RNA <=> PPi + a 5'-end adenosine-5'-diphospho-5'-ribonucleotide-RNA (rxn54305)